Reaction class: C1a-C1a:C5a+*-*+N1y:*-*
KEGG reaction class RC02977 (atom-type changes at the reaction centre, the different atoms and the matched atoms)

Substrate-product pairs:
- Acetyl-CoA / 5-Methyltetrahydrofolate
- Acetyl-CoA / 5-Methyl-H4SPT
- Acetyl-CoA / 5-Methyl-5,6,7,8-tetrahydromethanopterin

Reactions:
- Tetrahydrofolate + Acetyl-CoA <=> 5-Methyltetrahydrofolate + CoA + CO (R10243)
- Acetyl-CoA + Tetrahydrosarcinapterin <=> CoA + 5-Methyl-H4SPT + CO (R10219)
- Acetyl-CoA + 5,6,7,8-Tetrahydromethanopterin <=> CoA + 5-Methyl-5,6,7,8-tetrahydromethanopterin + CO (R09096)

Pathways:
- Other carbon fixation pathways (rn00720)
- Metabolic pathways (rn01100)
- Microbial metabolism in diverse environments (rn01120)
- Carbon metabolism (rn01200)

Orthologs:
- acetyl-CoA decarbonylase/synthase, CODH/ACS complex subunit beta [EC:2.3.1.169] (K00193)
- acetyl-CoA decarbonylase/synthase, CODH/ACS complex subunit delta [EC:2.1.1.245] (K00194)
- acetyl-CoA decarbonylase/synthase, CODH/ACS complex subunit gamma [EC:2.1.1.245] (K00197)
- acetyl-CoA synthase [EC:2.3.1.169] (K14138)
- 5-methyltetrahydrofolate corrinoid/iron sulfur protein methyltransferase [EC:2.1.1.258] (K15023)
